MNXR199028: reaction in the MetaNetX namespace

Reaction: osthenol (MNXM20099) = (S)-columbianetin (MNXM735874)
Not balanced or not checked.
Compounds:
- osthenol (MNXM20099; chebi:81485), C14H14O3, charge 0, SMILES CC(C)=CCC1=C2OC(=O)C=CC2=CC=C1O
- (S)-columbianetin (MNXM735874; chebi:437678), C14H14O4, charge 0, SMILES CC(C)(O)[C@@H]1CC2=C(C=CC3=C2OC(=O)C=C3)O1

The same reaction in each source database:
- KEGG R12839: Osthenol <=> (+)-Columbianetin
